Curated chemical-gene interactions, Comparative Toxicogenomics Database
Organism: Sus scrofa

Effects on cell and tissue processes:
- [deoxynivalenol affects regulation of metabolic process] which results in decreased abundance of the compound, in Serum (PMID 35307453)

Compound: isokobusone (MeSH C586976)
